MNXR110031: GDP-mannose:glycolipid 1,2-alpha-D-mannosyltransferase

Reaction: GDP + G00006 = GDP-D-mannose + G10526
Not balanced or not checked.
Compounds:
- GDP (MNXM1103287; keggG:G10620)
- G00006 (MNXM726734; keggG:G00006)
- GDP-D-mannose (MNXM731352; keggG:G10614)
- G10526 (MNXM9326; keggG:G10526)
EC numbers: 2.4.1.131 (GDP-Man:Man3GlcNAc2-PP-dolichol alpha-1,2-mannosyltransferase)

The same reaction in each source database:
- KEGG R06128 (GDP-mannose:glycolipid 1,2-alpha-D-mannosyltransferase): G10526 + GDP-D-mannose <=> G00006 + GDP
